MAPK pathway: activators and inhibitors
Molecular Insights into the MAPK Cascade during Viral Infection: Potential Crosstalk between HCQ and HCQ Analogues. Tapan Kumar Mohanta, et al. Biomed Res Int. 2020;2020:8827752. PMC7780227, Figure 1

The MAPK pathway: activators and inhibitors. This picture summarizes the main components of the MAPK pathways. Upon membrane receptor activation, or viral infection [], Ras family GTPases trigger signaling cascades, leading to the activation of ERK, JNK, and p38, which in turn regulate transcription of a plethora of genes involved in many cell functions, including regulation of viral infection/replication. Inhibitors of specific MAPK proteins, discussed in this review, are shown: U0126 for MEK1, SB203580 for p38, and PD 98059 for ERK1/2. As discussed in the text, CQ and HCQ have the ability to interfere with the pathway at the level of Raf or, downstream, on ERK1/2 and p38 activation.

Text mining of the figure suggests these Homo sapiens genes: CDC42, RHO, SRF, ATF2
